Pathway figure: Mechanical stretch-induced signaling pathway in VSMCs
Paper: Biomechanical signal communication in vascular smooth muscle cells. Jingbo Chen, et al. J Cell Commun Signal. 2020 Dec;14(4):357-376. PMC7642048, F1
Automatic matches of the figure's words to Homo sapiens gene names (unchecked): AR, IGF1R, SRC, ATF6, AIM2, HDAC7, MIR4463, MIR1256, SIRT1

Caption: Mechanical stretch-induced signaling pathway in VSMCs. Mechanical stretch activates transmembrane proteins including LOX-1, RAGE, integrin, RTKs, GPCRs, TRPV, Piezo and other unknown receptors non-specifically. Then multiple signaling pathways would be activated simultaneously, and subsequently lead to various cellular effects. The kinase system, oxidative stress, ER stress and epidemic changes are involved in these processes. These effects would result in cardiovascular remodeling, such as atherosclerosis, hypertension and grafted venous AS, which are leading cause of the clinical death. FAK: focal adhesion kinase; Grb2: growth factor receptor-bound protein 2; SRC: sarcoma; SOS: Son of Sevenless; G: G protein; PLC: phospholipase C; PI-3 K: phosphoinositide 3-kinases; Ras: a family of small GTPase; MAPKs: mitogen-activated protein kinases; ERK: extracellular regulated protein kinase; JNK: c-Jun N-terminal kinases; P38: P38 MAPK; PDI: protein disulfide isomerase; PIP2: phosphatidylinositol 4,5-bisphosphate; AC: adenylyl cyclase; YAP: Yes-associated protein 1; PIP3: phosphatidylinositol (3,4,5)-trisphosphate; RAF: RAF kinases; IP3: inositol trisphosphate; DAG: diglyceride; cAMP: cyclic adenosine monophosphate; NOX: NADPH oxidase; ROS: reactive oxygen species; NF-κB: nuclear factor kappa-light-chain-enhancer of activated B cells; Akt: protein kinase B; MAPKK: mitogen-activated protein kinase kinase, MMP: matrix metalloproteinase; PKC: protein kinase C; PKA: protein kinase A; ER: endoplasmic reticulum; PERK: protein kinase R (PKR)-like endoplasmic reticulum kinase; IRE1α: inositol-requiring enzyme 1 α; ATF6: activating transcription factor 6; AS: atherosclerosis.
